cyclohex-2-ene-1-carbonyl-CoA (cpd45918) in ModelSEED biochemistry

formula C28H40N7O17P3S, charge -4, mass 871.642; SMILES CC(C)(COP(=O)([O-])OP(=O)([O-])OC[C@H]1O[C@@H](n2cnc3c(N)ncnc32)[C@H](O)[C@@H]1OP(=O)([O-])[O-])[C@@H](O)C(=O)NCCC(=O)NCCSC(=O)C1C=CCCC1; InChIKey OXFBBNPRTRCOFE-CRVKRRNDSA-J

MetaCyc CPD-22109

Formed in:
- (3S)-3-hydroxycyclohexane-1-carbonyl-CoA => H2O + cyclohex-2-ene-1-carbonyl-CoA (rxn60187)
Consumed in:
- cyclohex-2-ene-1-carbonyl-CoA => Cyclohex-1-ene-1-carboxyl-CoA (rxn57080)